Relations of Homo sapiens ATP5MC3 in Recon X, through Pathway Commons
These relations were computed from reaction records, so a cited paper may support only one of the underlying steps.

ATP5MC3 catalyses a step that follows the step catalysed by AK2 [PMID 195572, 8843353, 9434148, 11485571, 11959398, 12110673 and 1 more]; AK3 [PMID 11485571, 11959398, 12110673, 15528193]; NME4 [PMID 9098850, 9099850, 11959398, 12110673, 15528193].
ATP5MC3 catalyses a step that precedes the step catalysed by NME4 [PMID 9098850, 9099850, 11959398, 12110673, 15528193].
ATP5MC3 controls consumption of ADP [PMID 11959398, 12110673, 15528193]; hydrogenphosphate [PMID 11959398, 12110673, 15528193].
ATP5MC3 controls production of ATP(4-) [PMID 11959398, 12110673, 15528193].
ATP5MC3 is in a complex with ATP5ME [PMID 14681455, 25938092, 26297831]; ATP5MF [PMID 14681455, 25938092, 26297831]; ATP5MG [PMID 14681455, 25938092, 26297831]; ATP5PB [PMID 14681455, 25938092, 26297831]; ATP5PD [PMID 14681455, 25938092, 26297831]; ATP5PF [PMID 14681455, 25938092, 26297831]; NSF.